NR3C2: innate immunity interactions
Curated in InnateDB. Organism: Homo sapiens.

- NR3C2 interacts with Crebbp (physical association). coimmunoprecipitation, epithelial cell, embryonic kidney cell line, PMID 25707758
- NR3C2 interacts with EP300 (physical association). coimmunoprecipitation, epithelial cell, embryonic kidney cell line, PMID 25707758
- NR3C2 interacts with KAT2A (physical association). coimmunoprecipitation, epithelial cell, embryonic kidney cell line, PMID 25707758
- NR3C2 interacts with SGK1 (physical association; SGK1 dna). chromatin immunoprecipitation assay, epithelial cell, embryonic kidney cell line, PMID 25707758
- NR3C2 interacts with TSC22D3 (physical association; TSC22D3 dna). chromatin immunoprecipitation assay, epithelial cell, embryonic kidney cell line, PMID 25707758